Reaction: Ditrans,octacis-undecaprenyldiphospho-N-acetyl-(N-acetylglucosaminyl)muramoyl-L-alanyl-gamma-D-isoglutaminyl-L-lysyl-(N6-glycyl)-D-alanyl-D-alanine + 2 glycine = Ditrans,octacis-undecaprenyldiphospho-N-acetyl-(N-acetylglucosaminyl)muramoyl-L-alanyl-gamma-D-isoglutaminyl-L-lysyl-(glycyl)3-D-alanyl-D-alanine + 2 H2O
Not balanced or not checked.

The same reaction in each source database:
- BiGG: 2 H2O H2O + Ditrans,octacis-undecaprenyldiphospho-N-acetyl-(N-acetylglucosaminyl)muramoyl-L-alanyl-gamma-D-isoglutaminyl-L-lysyl-(glycyl)3-D-alanyl-D-alanine = 2 Glycine + Ditrans,octacis-undecaprenyldiphospho-N-acetyl-(N-acetylglucosaminyl)muramoyl-L-alanyl-gamma-D-isoglutaminyl-L-lysyl-(N6-glycyl)-D-alanyl-D-alanine

Names: N-acetylmuramoyl-L-alanyl-D-glutamyl-L-lysyl-(glycine)-D-alanyl-D-alanine-diphosphoundecaprenyl-N-acetylglucosamine:glycine transferase

Source identifiers: BiGG LIP2GT2
MetaNetX MNXR159190
